MNXR117878: 3-exo-hydroxycamphor:NAD+ oxidoreductase

Reaction: NADH (MNXM10) + (1S,4S)-bornane-2,5-dione (MNXM1363757) + H(+) (MNXM1) = NAD(+) (MNXM8) + (1S,4S,5R)-5-hydroxycamphor (MNXM97356)
Mass and charge balanced.
Compounds:
- NADH (MNXM10; chebi:57945), C21H27N7O14P2, charge -2, SMILES NC(=O)C1=CN([C@@H]2O[C@H](COP(=O)([O-])OP(=O)([O-])OC[C@H]3O[C@@H](N4C=NC5=C4N=CN=C5N)[C@H](O)[C@@H]3O)[C@@H](O)[C@H]2O)C=CC1
- (1S,4S)-bornane-2,5-dione (MNXM1363757; chebi:36776), C10H14O2, charge 0, SMILES CC1(C)[C@@H]2CC(=O)[C@@]1(C)CC2=O
- H(+) (MNXM1; mnx:PROTON), H, charge 1, SMILES [H+]
- NAD(+) (MNXM8; chebi:57540), C21H26N7O14P2, charge -1, SMILES NC(=O)C1=CC=C[N+]([C@@H]2O[C@H](COP(=O)([O-])OP(=O)([O-])OC[C@H]3O[C@@H](N4C=NC5=C4N=CN=C5N)[C@H](O)[C@@H]3O)[C@@H](O)[C@H]2O)=C1
- (1S,4S,5R)-5-hydroxycamphor (MNXM97356; metacycM:CPD-14062), C10H16O2, charge 0, SMILES CC1(C)[C@@H]2CC(=O)[C@@]1(C)C[C@H]2O
EC numbers: 1.1.1; 1.1.1.-; 1.1.1.327 (5-exo-hydroxycamphor dehydrogenase)

The same reaction in each source database:
- KEGG R13093 (3-exo-hydroxycamphor:NAD+ oxidoreductase): (-)-3-exo-Hydroxycamphor + NAD+ <=> (-)-Bornane-2,5-dione + NADH + H+
- MetaCyc RXN-13042: (1S,4S,5R)-5-hydroxycamphor + NAD+ => (1S,4S)-bornane-2,5-dione + NADH + H+
- ModelSEED rxn23342 (RXN-13042.c): NAD + (-)-3-exo-hydroxycamphor = NADH + H+ + 3,6-diketocamphane
